ADP-alpha-D-glucose:alpha-D-glucose-1-phosphate 4-alpha-D-glucosyltransferase (configuration-retaining)
KEGG reaction R11530

[Equation]
ADP-glucose + D-Glucose 1-phosphate <=> ADP + alpha-Maltose 1-phosphate

[Compounds]
ADP (C00008, C10H15N5O10P2)
D-Glucose 1-phosphate (C00103, C6H13O9P)
ADP-glucose (C00498, C16H25N5O15P2)
alpha-Maltose 1-phosphate (C20237, C12H23O14P)

[Substrate-product pairs]
D-Glucose 1-phosphate / alpha-Maltose 1-phosphate (RC00049)
ADP-glucose / alpha-Maltose 1-phosphate (RC02748)

[Pathways]
Starch and sucrose metabolism (map00500)
Metabolic pathways (map01100)

[Enzymes]
alpha-maltose-1-phosphate synthase (EC 2.4.1.342)

[Orthologs]
alpha-maltose-1-phosphate synthase (glgM, K16148)
